Curated chemical-gene interactions, Comparative Toxicogenomics Database (part 26 of 50)
Organism: Mus musculus

- cyanoginosin LR inhibits the reaction [the compound results in increased expression of NOS2 mRNA] (PMID 15712326)
- cyclohexyl carbamic acid 3'-carbamoylbiphenyl-3-yl ester inhibits the reaction [the compound results in increased expression of NOS2 mRNA] (PMID 31121907)
- Cyclosporine inhibits the reaction [[the compound results in increased expression of NOS2 protein] which results in increased chemical synthesis of Nitric Oxide] (PMID 12144947)
- cypermethrin inhibits the reaction [the compound results in increased expression of NOS2 mRNA] (PMID 29471534)
- daidzein inhibits the reaction [the compound results in increased expression of NOS2 mRNA] (PMID 11308324, 18274639)
- daidzein inhibits the reaction [the compound results in increased expression of NOS2 protein] (PMID 11308324, 18274639)
- dehydrodiisoeugenol inhibits the reaction [the compound results in increased expression of NOS2 mRNA] (PMID 23994084)
- dehydroevodiamine inhibits the reaction [the compound results in increased expression of NOS2 protein] (PMID 17109845)
- delphinidin 3-O-glucopyranoside inhibits the reaction [the compound results in increased expression of NOS2 protein] (PMID 23731018)
- demethoxycurcumin inhibits the reaction [the compound results in increased expression of NOS2 mRNA] (PMID 18449507)
- demethoxycurcumin inhibits the reaction [the compound results in increased expression of NOS2 protein] (PMID 18449507)
- Dexamethasone inhibits the reaction [the compound results in increased activity of NOS2 protein] (PMID 7540993)
- Dexamethasone inhibits the reaction [the compound results in increased expression of NOS2 mRNA] (PMID 22185406, 27568862, 28906110)
- Dexamethasone inhibits the reaction [the compound results in increased expression of NOS2 protein] (PMID 16880258)
- diallyl disulfide inhibits the reaction [[Ethanol co-treated with the compound] results in increased expression of NOS2 protein] (PMID 35526736)
- diallyl trisulfide inhibits the reaction [the compound results in increased expression of NOS2 mRNA] (PMID 25500681)
- diferuloylputrescine inhibits the reaction [the compound results in increased activity of NOS2 protein] (PMID 22366099)
- diferuloylputrescine inhibits the reaction [the compound results in increased expression of NOS2 mRNA] (PMID 22366099)
- diferuloylputrescine inhibits the reaction [the compound results in increased expression of NOS2 protein] (PMID 22366099)
- dihydrolipoic acid inhibits the reaction [the compound results in increased activity of NOS2 protein] (PMID 18838692)
- dihydrotanshinone I inhibits the reaction [[the compound co-treated with benzyloxycarbonyl-valyl-alanyl-aspartic acid] results in increased expression of NOS2 protein] (PMID 29496522)
- dihydrotanshinone I inhibits the reaction [the compound results in increased expression of NOS2 protein] (PMID 29496522)
- dimemorfan inhibits the reaction [the compound results in increased expression of NOS2 protein] (PMID 18500357)
- [Dimercaprol co-treated with Mercuric Chloride] inhibits the reaction [the compound results in increased activity of NOS2 protein] (PMID 18838692)
- Dimercaprol inhibits the reaction [the compound results in increased activity of NOS2 protein] (PMID 18838692)
- dimethoxycurcumin inhibits the reaction [the compound results in increased expression of NOS2 protein] (PMID 18481332)
- diosmetin inhibits the reaction [the compound results in increased expression of NOS2 protein] (PMID 16934226)
- diphenyleneiodonium inhibits the reaction [the compound results in increased expression of NOS2 mRNA] (PMID 19005069)
- diphenyleneiodonium inhibits the reaction [the compound results in increased expression of NOS2 protein] (PMID 19005069)
- Dipyridamole inhibits the reaction [the compound results in increased expression of NOS2 protein] (PMID 16765938)
- Dithiothreitol inhibits the reaction [Carbaryl inhibits the reaction [the compound results in increased expression of NOS2 protein]] (PMID 15907790)
- Dopamine inhibits the reaction [the compound results in increased expression of NOS2 protein] (PMID 19439816)
- Dopamine inhibits the reaction [[the compound results in increased expression of NOS2 protein] which results in increased abundance of Nitrites] (PMID 19439816)
- dorsomorphin inhibits the reaction [AICA ribonucleotide inhibits the reaction [the compound results in increased expression of NOS2 mRNA]] (PMID 24465016)
- dorsomorphin inhibits the reaction [Quercetin inhibits the reaction [the compound results in increased expression of NOS2 mRNA]] (PMID 24465016)
- Dronabinol inhibits the reaction [the compound results in increased expression of NOS2 mRNA] (PMID 8700141)
- Dronabinol inhibits the reaction [[the compound results in increased expression of NOS2 mRNA] which results in increased abundance of Nitrites] (PMID 8700141)
- [Drugs, Chinese Herbal co-treated with niuhuang] inhibits the reaction [the compound results in increased expression of NOS2 mRNA] (PMID 23256447)
- Drugs, Chinese Herbal inhibits the reaction [the compound results in increased expression of NOS2 mRNA] (PMID 17996413, 19051357)
- Drugs, Chinese Herbal inhibits the reaction [[the compound results in increased expression of NOS2 mRNA] which results in increased chemical synthesis of Nitric Oxide] (PMID 20558268)
- Drugs, Chinese Herbal inhibits the reaction [the compound results in increased expression of NOS2 protein] (PMID 17109845, 19051357)
- ent-1,3,6,11-tetrahydroxykaur-16-ene-15-one 3,11-diacetate inhibits the reaction [the compound promotes the reaction [NOS2 protein results in increased chemical synthesis of and results in increased abundance of Nitric Oxide]] (PMID 17541474)
- ent-1,3,6,11-tetrahydroxykaur-16-ene-15-one 3,11-diacetate inhibits the reaction [the compound results in increased expression of and results in increased activity of NOS2 protein] (PMID 17541474)
- epimuqubilin A inhibits the reaction [the compound results in increased expression of NOS2 mRNA] (PMID 22180763)
- epimuqubilin A inhibits the reaction [the compound results in increased expression of NOS2 protein] (PMID 22180763)
- Epinephrine inhibits the reaction [the compound results in increased expression of NOS2 protein] (PMID 19439816)
- Epinephrine inhibits the reaction [[the compound results in increased expression of NOS2 protein] which results in increased abundance of Nitrites] (PMID 19439816)
- erythraline inhibits the reaction [the compound results in increased expression of NOS2 protein] (PMID 23902980)
- erythraline inhibits the reaction [[the compound results in increased expression of NOS2 protein] which results in increased chemical synthesis of Nitric Oxide] (PMID 23902980)
- esculetin promotes the reaction [the compound results in increased expression of NOS2 mRNA] (PMID 16212885)
- Estradiol inhibits the reaction [the compound results in increased expression of NOS2 protein] (PMID 11063824, 15256495)
- Estriol inhibits the reaction [the compound results in increased expression of NOS2 mRNA] (PMID 11063824)
- Estriol inhibits the reaction [the compound results in increased expression of NOS2 protein] (PMID 11063824)
- [Ethanol co-treated with the compound] results in increased expression of NOS2 protein (PMID 35526736)
- Ethanol inhibits the reaction [the compound results in increased expression of NOS2 protein] (PMID 18281171)
- [ethyl 6-(N-(2-chloro-4-fluorophenyl)sulfamoyl)cyclohex-1-ene-1-carboxylate co-treated with cordycepin] inhibits the reaction [the compound results in increased expression of NOS2 mRNA] (PMID 25342887)
- [ethyl 6-(N-(2-chloro-4-fluorophenyl)sulfamoyl)cyclohex-1-ene-1-carboxylate co-treated with cordycepin] inhibits the reaction [the compound results in increased expression of NOS2 protein] (PMID 25342887)
- ethyl 6-(N-(2-chloro-4-fluorophenyl)sulfamoyl)cyclohex-1-ene-1-carboxylate inhibits the reaction [the compound results in increased expression of NOS2 protein] (PMID 25500681)
- ethyl 6-(N-(2-chloro-4-fluorophenyl)sulfamoyl)cyclohex-1-ene-1-carboxylate promotes the reaction [diallyl trisulfide inhibits the reaction [the compound results in increased expression of NOS2 protein]] (PMID 25500681)
- Ethylene Chlorohydrin promotes the reaction [the compound results in increased expression of NOS2 mRNA] (PMID 26962056, 31499194)
- ethyl N-allyl-N-(2-methyl-3-(4-(4-amidinophenoxycarbonyl)phenyl)propenoyl)aminoacetate methanesulfonate inhibits the reaction [[the compound results in increased expression of NOS2 protein] which results in increased chemical synthesis of Nitric Oxide] (PMID 20023007)
- evodiamine inhibits the reaction [the compound results in increased expression of NOS2 mRNA] (PMID 34401976)
- evodiamine inhibits the reaction [the compound results in increased expression of NOS2 protein] (PMID 17109845, 34401976)
- Fenofibrate inhibits the reaction [the compound results in increased expression of NOS2 mRNA] (PMID 21300114)
- ferric nitrilotriacetate inhibits the reaction [the compound results in increased expression of NOS2 protein] (PMID 11461780)
- ferulic acid inhibits the reaction [the compound results in increased activity of NOS2 protein] (PMID 22366099)
- ferulic acid inhibits the reaction [the compound results in increased expression of NOS2 mRNA] (PMID 22366099)
- ferulic acid inhibits the reaction [the compound results in increased expression of NOS2 protein] (PMID 22366099)
- fexofenadine inhibits the reaction [the compound results in increased expression of NOS2 mRNA] (PMID 17910814)
- fidarestat inhibits the reaction [the compound results in increased expression of NOS2 mRNA] (PMID 22253906)
- fisetin inhibits the reaction [the compound results in increased expression of NOS2 mRNA] (PMID 17177504)
- flavokawain A inhibits the reaction [the compound promotes the reaction [NOS2 protein results in increased chemical synthesis of Nitric Oxide]] (PMID 23727179)
- flavokawain A inhibits the reaction [the compound results in increased expression of NOS2 mRNA] (PMID 23727179)
- flavokawain A inhibits the reaction [the compound results in increased expression of NOS2 protein] (PMID 23727179)
- flavone inhibits the reaction [the compound results in increased expression of NOS2 mRNA] (PMID 18274639)
- flavone inhibits the reaction [the compound results in increased expression of NOS2 protein] (PMID 18274639)
- Fluorouracil inhibits the reaction [the compound results in increased expression of NOS2 mRNA] (PMID 16724238)
- Fluorouracil inhibits the reaction [the compound results in increased expression of NOS2 protein] (PMID 16724238)
- Fluoxetine analog inhibits the reaction [the compound results in increased expression of NOS2 mRNA] (PMID 21467642)
- Fluoxetine analog inhibits the reaction [[the compound results in increased expression of NOS2 protein] which results in increased chemical synthesis of Nitric Oxide] (PMID 21467642)
- Fluoxetine inhibits the reaction [the compound results in increased expression of NOS2 mRNA] (PMID 21575647)
- Fluoxetine inhibits the reaction [the compound results in increased expression of NOS2 protein] (PMID 21575647)
- Flurbiprofen inhibits the reaction [the compound results in increased expression of NOS2 mRNA] (PMID 11405284)
- Flurbiprofen inhibits the reaction [[the compound results in increased expression of NOS2 mRNA] which results in increased chemical synthesis of Nitrites] (PMID 11405284)
- Folic Acid inhibits the reaction [the compound results in increased expression of NOS2 mRNA] (PMID 21528358)
- Folic Acid inhibits the reaction [the compound results in increased expression of NOS2 protein] (PMID 21528358)
- formononetin inhibits the reaction [the compound results in increased expression of NOS2 protein] (PMID 39855309)
- fraxinellone inhibits the reaction [the compound results in increased activity of NOS2 protein] (PMID 25448682)
- fructose-1,6-diphosphate inhibits the reaction [the compound results in increased expression of NOS2 mRNA] (PMID 22227475)
- fructose-1,6-diphosphate inhibits the reaction [the compound results in increased expression of NOS2 protein] (PMID 22227475)
- fucoxanthin analog inhibits the reaction [the compound results in increased expression of NOS2 mRNA] (PMID 22735499)
- fucoxanthin analog inhibits the reaction [the compound results in increased expression of NOS2 protein] (PMID 22735499)
- Fulvestrant inhibits the reaction [Estradiol inhibits the reaction [the compound results in increased expression of NOS2 protein]] (PMID 15256495)
- [Galactosamine co-treated with the compound] results in increased expression of NOS2 mRNA (PMID 22107987)
- [Galactosamine co-treated with the compound] results in increased expression of NOS2 protein (PMID 22107987)
- Genistein inhibits the reaction [the compound results in increased expression of NOS2 mRNA] (PMID 11308324, 18274639, 24491678)
- Genistein inhibits the reaction [the compound results in increased expression of NOS2 protein] (PMID 11308324, 15832817, 18274639)
- genistin inhibits the reaction [the compound results in increased expression of NOS2 protein] (PMID 15832817)
- Gentamicins promotes the reaction [the compound results in increased expression of NOS2 mRNA] (PMID 17442725)
- gigantol inhibits the reaction [the compound results in increased expression of NOS2 mRNA] (PMID 16924582)
- gigantol inhibits the reaction [the compound results in increased expression of NOS2 protein] (PMID 16924582)
- gingerol inhibits the reaction [the compound results in increased expression of NOS2 mRNA] (PMID 18683823)
- gingerol inhibits the reaction [the compound results in increased expression of NOS2 protein] (PMID 18683823)
- Ginkgo biloba extract inhibits the reaction [the compound results in increased expression of NOS2 mRNA] (PMID 11518563)
- Ginkgo biloba extract inhibits the reaction [the compound results in increased expression of NOS2 protein] (PMID 11518563)
- Ginkgo biloba extract inhibits the reaction [[the compound results in increased expression of NOS2 protein] which results in increased chemical synthesis of Nitric Oxide] (PMID 11518563)
- ginsenoside Re inhibits the reaction [the compound results in increased expression of NOS2 protein] (PMID 23102375)
- ginsenoside Rg1 inhibits the reaction [the compound results in increased expression of NOS2] (PMID 22214447)
- Glucosamine analog inhibits the reaction [the compound results in increased expression of NOS2 mRNA] (PMID 17440993, 18205790)
- Glucosamine analog inhibits the reaction [the compound results in increased expression of NOS2 protein] (PMID 17440993, 18205790)
- Glucosamine inhibits the reaction [the compound promotes the reaction [RELA protein binds to NOS2 promoter]] (PMID 20737476)
- Glucosamine inhibits the reaction [the compound results in increased expression of NOS2 mRNA] (PMID 20737476)
- Glucosamine inhibits the reaction [the compound results in increased expression of NOS2 protein] (PMID 19098112, 20737476)
- glutamyl-(2-(((3,4-dihydro-2,5,7,8-tetramethyl-2-(4,8,12-trimethyltridecyl)-2H-1-benzopyran-6-yl)oxy)carbonyl)-3-((2-(1H-indol-3-yl)ethyl)amino)-3-oxopropyl)-cysteinyl-glycine sodium salt inhibits the reaction [the compound results in increased expression of NOS2 mRNA] (PMID 21276822)
- glutamyl-(2-(((3,4-dihydro-2,5,7,8-tetramethyl-2-(4,8,12-trimethyltridecyl)-2H-1-benzopyran-6-yl)oxy)carbonyl)-3-((2-(1H-indol-3-yl)ethyl)amino)-3-oxopropyl)-cysteinyl-glycine sodium salt inhibits the reaction [the compound results in increased secretion of NOS2 protein] (PMID 21276822)
- Glutathione inhibits the reaction [orazipone inhibits the reaction [the compound results in increased expression of NOS2 mRNA]] (PMID 18039960)
- Glyburide inhibits the reaction [the compound results in increased expression of NOS2 mRNA] (PMID 27246103)
- Glyburide inhibits the reaction [the compound results in increased expression of NOS2 protein] (PMID 27246103)
- glyceryl-isoeugenol inhibits the reaction [the compound results in increased expression of NOS2 mRNA] (PMID 21658309)
- glyceryl-isoeugenol inhibits the reaction [the compound results in increased expression of NOS2 protein] (PMID 21658309)
- glycitein inhibits the reaction [the compound results in increased expression of NOS2 mRNA] (PMID 11308324)
- glycitein inhibits the reaction [the compound results in increased expression of NOS2 protein] (PMID 11308324)
- glycyrol inhibits the reaction [the compound results in increased expression of NOS2 mRNA] (PMID 18666753)
- GW 7647 inhibits the reaction [the compound results in increased expression of NOS2 mRNA] (PMID 17891158)
- GW 7647 inhibits the reaction [the compound results in increased expression of NOS2 protein] (PMID 17891158)
- helenalin inhibits the reaction [the compound results in increased expression of NOS2 protein] (PMID 21048310)
- Hemin inhibits the reaction [the compound results in increased expression of NOS2 protein] (PMID 14563492)
- Hemin promotes the reaction [3-hydroxyflavone inhibits the reaction [the compound results in increased expression of NOS2 protein]] (PMID 14563492)
- Hemin promotes the reaction [baicalein inhibits the reaction [the compound results in increased expression of NOS2 protein]] (PMID 14563492)
- Hemin promotes the reaction [kaempferol inhibits the reaction [the compound results in increased expression of NOS2 protein]] (PMID 14563492)
- Hemin promotes the reaction [Quercetin inhibits the reaction [the compound results in increased expression of NOS2 protein]] (PMID 14563492)
- hesperetin inhibits the reaction [the compound results in increased expression of NOS2 protein] (PMID 12512693)
- Hesperidin inhibits the reaction [the compound results in increased expression of NOS2 protein] (PMID 12512693)
- hinokiflavone inhibits the reaction [the compound results in increased expression of NOS2 protein] (PMID 29673161)
- hinokiresinol inhibits the reaction [the compound results in increased expression of NOS2 protein] (PMID 30322157)
- hinokiresinol inhibits the reaction [[the compound results in increased expression of NOS2 protein] which results in increased chemical synthesis of Nitric Oxide] (PMID 30322157)
- homoeriodictyol inhibits the reaction [the compound results in increased expression of NOS2 mRNA] (PMID 31850465)
- honokiol analog inhibits the reaction [the compound results in increased expression of NOS2 protein] (PMID 19539808)
- hydroquinone inhibits the reaction [the compound results in increased expression of NOS2 mRNA] (PMID 15831208, 19148301)
- hydroquinone inhibits the reaction [the compound results in increased expression of NOS2 protein] (PMID 15831208)
- hydroxygenkwanin affects the reaction [the compound affects the expression of NOS2 mRNA] (PMID 38719169)
- hydroxygenkwanin affects the reaction [the compound affects the expression of NOS2 protein] (PMID 38719169)
- icariin inhibits the reaction [the compound results in increased expression of NOS2 mRNA] (PMID 20686223)
- icariin inhibits the reaction [the compound results in increased expression of NOS2 protein] (PMID 20686223)
- Indirubin E804 inhibits the reaction [the compound results in increased expression of and results in increased activity of NOS2 protein] (PMID 23107598)
- Indirubin E804 inhibits the reaction [the compound results in increased expression of NOS2 mRNA] (PMID 23107598)
- Indomethacin inhibits the reaction [[Galactosamine co-treated with the compound] results in increased expression of NOS2 mRNA] (PMID 22107987)
- Indomethacin inhibits the reaction [[Galactosamine co-treated with the compound] results in increased expression of NOS2 protein] (PMID 22107987)
- [Industrial Waste co-treated with the compound] affects the expression of NOS2 mRNA (PMID 32339640)
- [Industrial Waste co-treated with the compound] results in decreased expression of NOS2 protein (PMID 32339640)
- Industrial Waste inhibits the reaction [the compound results in increased expression of NOS2 protein] (PMID 32339640)
- [Inorganic Chemicals co-treated with the compound] affects the expression of NOS2 mRNA (PMID 32339640)
- [Inorganic Chemicals co-treated with the compound] results in decreased expression of NOS2 protein (PMID 32339640)
- Inorganic Chemicals inhibits the reaction [the compound results in increased expression of NOS2 protein] (PMID 32339640)
- isoeugenol inhibits the reaction [the compound results in increased expression of NOS2 mRNA] (PMID 17698059)
- isoeugenol inhibits the reaction [the compound results in increased expression of NOS2 protein] (PMID 17698059)
- isoliquiritigenin inhibits the reaction [the compound results in increased expression of NOS2 protein] (PMID 26134484)
- Isothiocyanates inhibits the reaction [the compound results in increased expression of NOS2 mRNA] (PMID 19159619)
- Isothiocyanates inhibits the reaction [the compound results in increased expression of NOS2 protein] (PMID 19159619)
- [kaempferol-3-O-rutinoside co-treated with VEGFC protein] inhibits the reaction [the compound results in increased expression of NOS2 protein] (PMID 33157413)
- kaempferol 7-O-glucoside inhibits the reaction [the compound results in increased expression of NOS2 mRNA] (PMID 29470957)
- kaempferol 7-O-glucoside inhibits the reaction [the compound results in increased expression of NOS2 protein] (PMID 29470957)
- kaempferol inhibits the reaction [the compound results in increased expression of NOS2 mRNA] (PMID 11343698, 12512693, 17177504)
- kaempferol inhibits the reaction [the compound results in increased expression of NOS2 protein] (PMID 12512693, 14563492, 15832817)
- KN 93 inhibits the reaction [Glyburide inhibits the reaction [the compound results in increased expression of NOS2 mRNA]] (PMID 27246103)
- kukoamine B inhibits the reaction [the compound results in increased expression of NOS2 mRNA] (PMID 25665611)
- lactacystin inhibits the reaction [GW 7647 inhibits the reaction [the compound results in increased expression of NOS2 protein]] (PMID 17891158)
- lactacystin inhibits the reaction [pirinixic acid inhibits the reaction [the compound results in increased expression of NOS2 protein]] (PMID 17891158)
- lactacystin inhibits the reaction [zinc protoporphyrin inhibits the reaction [the compound results in increased expression of NOS2 protein]] (PMID 19376148)
- lactucin inhibits the reaction [the compound results in increased expression of NOS2 mRNA] (PMID 33995112)
- lactucin inhibits the reaction [the compound results in increased expression of NOS2 protein] (PMID 33995112)
- Lentinan inhibits the reaction [the compound results in increased expression of NOS2 mRNA] (PMID 22102286)
- Lentinan inhibits the reaction [the compound results in increased expression of NOS2 protein] (PMID 22102286)
- licochalcone A inhibits the reaction [the compound results in increased expression of NOS2 protein] (PMID 26134484)
- licochalcone B analog inhibits the reaction [the compound results in increased expression of NOS2 mRNA] (PMID 25451593)
- liensinine inhibits the reaction [the compound results in increased expression of NOS2 mRNA] (PMID 38692452)
- linderalactone inhibits the reaction [the compound results in increased expression of NOS2 mRNA] (PMID 37741124)
- linderalactone inhibits the reaction [the compound results in increased expression of NOS2 protein] (PMID 37741124)
- [the compound co-treated with benzyloxycarbonyl-valyl-alanyl-aspartic acid] results in increased expression of NOS2 protein (PMID 29496522)
- [the compound co-treated with Thioglycolates] results in increased expression of NOS2 mRNA (PMID 22698256)
- [the compound co-treated with TNF protein] results in increased expression of NOS2 protein (PMID 12612912)
- [the compound co-treated with TNF] results in increased expression of NOS2 mRNA (PMID 17729120)
- the compound inhibits the reaction [Amiloride results in increased expression of NOS2] (PMID 21356098)
- the compound inhibits the reaction [Dexamethasone results in increased expression of NOS2] (PMID 21356098)
- the compound inhibits the reaction [Indirubin E804 results in increased expression of NOS2 mRNA] (PMID 23107598)
- the compound inhibits the reaction [Quercetin results in increased expression of NOS2] (PMID 21356098)
- the compound inhibits the reaction [Riboflavin results in increased expression of NOS2] (PMID 21356098)
- the compound inhibits the reaction [tocotrienol, delta results in increased expression of NOS2] (PMID 21356098)
- the compound promotes the reaction [NOS2 protein binds to NOS2 protein] (PMID 17632098)
- the compound promotes the reaction [NOS2 protein results in increased chemical synthesis of and results in increased abundance of Nitric Oxide] (PMID 17541474)
- the compound promotes the reaction [NOS2 protein results in increased chemical synthesis of Nitric Oxide] (PMID 20417174, 20527891, 23727179)
- the compound promotes the reaction [RELA protein binds to NOS2 promoter] (PMID 20737476, 22155221)
- [the compound results in increased abundance of Nitric Oxide] which results in increased expression of NOS2 protein (PMID 14530214)
- the compound results in increased expression of and results in increased activity of NOS2 protein (PMID 17541474, 23107598, 23774260)
- [the compound results in increased expression of and results in increased activity of NOS2 protein] which results in increased chemical synthesis of Nitric Oxide (PMID 23774260)
- [the compound results in increased expression of NOS2 mRNA] which results in increased abundance of Nitric Oxide (PMID 20712904)
- [the compound results in increased expression of NOS2 mRNA] which results in increased abundance of Nitrites (PMID 8700141)
- [the compound results in increased expression of NOS2 mRNA] which results in increased chemical synthesis of Nitric Oxide (PMID 10086329, 20558268, 22342441)
- [the compound results in increased expression of NOS2 mRNA] which results in increased chemical synthesis of Nitrites (PMID 11405284)
- [the compound results in increased expression of NOS2 protein] which results in increased abundance of Nitric Oxide (PMID 22101131, 22227475, 22974838)
- [the compound results in increased expression of NOS2 protein] which results in increased abundance of Nitrites (PMID 19439816)
- [the compound results in increased expression of NOS2 protein] which results in increased chemical synthesis of Nitric Oxide (PMID 10188978, 11500931, 11518563)
- [the compound results in increased expression of NOS2] which results in increased abundance of Nitric Oxide (PMID 22155221)
- [the compound results in increased expression of NOS2] which results in increased chemical synthesis of Nitric Oxide (PMID 21926162)
- lipoxin A4 inhibits the reaction [the compound results in increased expression of NOS2 mRNA] (PMID 21831303)
- lipoxin A4 inhibits the reaction [the compound results in increased expression of NOS2 protein] (PMID 21831303)
- Lovastatin inhibits the reaction [the compound results in increased expression of NOS2 mRNA] (PMID 18809656)
- luteolin-7-O-glucuronide inhibits the reaction [the compound results in increased expression of NOS2 mRNA] (PMID 32187984)
- Luteolin inhibits the reaction [the compound results in increased expression of NOS2 mRNA] (PMID 19426678)
- Luteolin inhibits the reaction [the compound results in increased expression of NOS2 protein] (PMID 16934226, 37379125)
- lycorine inhibits the reaction [the compound results in increased expression of NOS2 mRNA] (PMID 22155741)
- lycorine inhibits the reaction [the compound results in increased expression of NOS2 protein] (PMID 22155741)
- macrosphelide B inhibits the reaction [the compound results in increased expression of NOS2 protein] (PMID 37777167)
- malvidin-3-glucoside inhibits the reaction [the compound results in increased expression of NOS2 protein] (PMID 23731018)
- malvidin inhibits the reaction [the compound results in increased expression of NOS2 mRNA] (PMID 38135199)
- manganese chloride promotes the reaction [the compound results in increased expression of NOS2 protein] (PMID 15601679)
- matairesinol inhibits the reaction [the compound results in increased expression of NOS2 protein] (PMID 21048310)
- matairesinol inhibits the reaction [[the compound results in increased expression of NOS2 protein] which results in increased abundance of Nitric Oxide] (PMID 28512713)
- Melitten inhibits the reaction [the compound results in increased expression of NOS2 mRNA] (PMID 17570326)
- Melitten inhibits the reaction [[the compound results in increased expression of NOS2 protein] which results in increased chemical synthesis of Nitric Oxide] (PMID 15529353, 17570326)
- Mercaptoethanol inhibits the reaction [Carbaryl inhibits the reaction [the compound results in increased expression of NOS2 protein]] (PMID 15907790)
- Mercuric Chloride inhibits the reaction [the compound results in increased activity of NOS2 protein] (PMID 18838692)
- methyl 2-cyano-3,12-dioxooleana-1,9(11)-dien-28-oate inhibits the reaction [the compound results in increased activity of NOS2 protein] (PMID 18838692)
- Methylene Chloride inhibits the reaction [the compound results in increased expression of NOS2 mRNA] (PMID 15563889)
- Methylene Chloride inhibits the reaction [the compound results in increased expression of NOS2 protein] (PMID 15563889)
- Mevalonic Acid inhibits the reaction [Simvastatin promotes the reaction [[the compound co-treated with TNF] results in increased expression of NOS2 mRNA]] (PMID 17729120)
- monotropein inhibits the reaction [the compound results in increased expression of NOS2 mRNA] (PMID 23261679)

Compound: Lipopolysaccharides (MeSH D008070)
